2-Hydroxy-6-oxonona-2,4-diene-1,9-dioate (cpd02731) in ModelSEED biochemistry

formula C9H8O6, charge -2, mass 212.0; SMILES O=C([O-])CCC(=O)/C=C\C=C(\O)C(=O)[O-]; InChIKey RFENOVFRMPRRJI-AFCKVHGPSA-L

Synonyms: (2Z,4E)-2-hydroxy-6-ketonona-2,4-dienedioate; (2Z,4E)-2-hydroxy-6-ketononadienedicarboxylate; (2Z,4E)-2-hydroxy-6-ketononadienedioic acid; (2Z,4E)-2-hydroxy-6-oxo-nona-2,4-diene 1,9-dicarboxylate; (2Z,4E)-2-hydroxy-6-oxonona-2,4-diene-1,9-dioate; (2Z,4E)-2-hydroxy-6-oxonona-2,4-dienedioate; (2E,4Z)-2-hydroxy-6-oxonona-2,4-dienedioate; (2E,4Z)-2-hydroxy-6-oxonona-2,4-dienedioate dianion

KEGG C04479; MetaCyc CPD-157; ChEBI 61449, 66887; BiGG hkndd

Formed in:
- O2 + 2,3-Dihydroxyphenylpropanoate => H+ + 2-Hydroxy-6-oxonona-2,4-diene-1,9-dioate (rxn03038, EC 1.13.11.16)
Consumed in:
- H2O + 2-Hydroxy-6-oxonona-2,4-diene-1,9-dioate => Succinate + H+ + Oxopent-4-enoate (rxn01895, EC 3.7.1.-, 3.7.1.14)
- H2O + 2-Hydroxy-6-oxonona-2,4-diene-1,9-dioate => Succinate + H+ + (2Z)-2-hydroxypenta-2,4-dienoate (rxn44734)